Disease: Infantile-onset neurodegeneration with optic atrophy and brain abnormalities
KEGG disease H02839
Category: Nervous system disease

Infantile-onset neurodegeneration with optic atrophy and brain abnormalities (NDOABA) is a novel syndrome characterized by global developmental delay, severe intellectual disability, hypotonia, limb spasticity, muscle wasting, dysmorphic facies, optic atrophy, leuko-axonopathy with hypomyelination, and neurodegenerative features. It has been reported that biallelic mutations in BORCS8 cause this disease. BORCS8 is a subunit of BLOC-one-related complex (BORC) that associates with the cytosolic face of lysosomes. BORC promotes the movement of lysosomes toward the peripheral cytoplasm.

[Genes]
* BORCS8 (BLOC-1 related complex subunit 8)

[Classification]
* Human diseases in ICD-11 classification > 20 Developmental anomalies > Multiple developmental anomalies or syndromes > LD20  Syndromes with central nervous system anomalies as a major feature

[Cross-references]
* ICD-11: LD20.Y
* OMIM: 620987

[References]
* De Pace R et al. Biallelic BORCS8 variants cause an infantile-onset neurodegenerative disorder with altered lysosome dynamics. Brain 147:1751-1767 (2024) doi:10.1093/brain/awad427
* Pu J et al. BORC, a multisubunit complex that regulates lysosome positioning. Dev Cell 33:176-88 (2015) doi:10.1016/j.devcel.2015.02.011
